A drug

Properties:
  Formula: C39H43N3O11S
  Exact mass: 761.2618
  Mol weight: 761.84
  Source: Ecteinascidia turbinata

Efficacy:
  Antineoplastic, Alkylating agent

Diseases:
  Liposarcoma
  Leiomyosarcoma

Targets:
  DNA

Metabolism:
  Enzyme: CYP3A4

Class:
  Metabolizing enzyme substrate
  DG01633  CYP3A/CYP3A4 substrate
  DG02913  CYP3A4 substrate

Name of this drug: Trabectedin (JAN/USAN/INN)
KEGG drug D06199
Also called: Yondelis (TN)

Classification:
  Anatomical Therapeutic Chemical (ATC) classification > L ANTINEOPLASTIC AND IMMUNOMODULATING AGENTS > L01 ANTINEOPLASTIC AGENTS > L01C PLANT ALKALOIDS AND OTHER NATURAL PRODUCTS > L01CX Other plant alkaloids and natural products > L01CX01 Trabectedin
  USP drug classification > Antineoplastics > Alkylating Agents > Alkylating Agents, Other > Trabectedin
  Therapeutic category of drugs in Japan > 4  Agents affecting cellular function > 42  Antineoplastics > 429  Miscellaneous > 4291  Other Antitumors
  Drug groups > Metabolizing enzyme substrate > DG01633  CYP3A/CYP3A4 substrate > DG02913  CYP3A4 substrate
  New drug approvals in the USA [br08319.html] > New molecular entities and new therapeutic biological products
  New drug approvals in Europe [br08329.html] > European public assessment reports (EPAR) authorised medicine
  New drug approvals in Japan [br08318.html] > Drugs with new active ingredients
  New drug approvals in the USA, Europe and Japan [br08328.html] > Approval dates by FDA, EMA and PMDA
  Drug metabolizing enzymes and transporters [br08309.html] > Drug metabolizing enzymes

Comment:
  Tetrahydroisoquinoline alkaloid
  Same as: C16875
  Therapeutic category: 4291
  ATC code: L01CX01
  Product: D06199<JP/US>

Cross-references:
  CAS: 114899-77-3
  PubChem: 47207857
  ChEBI: 84050
  LigandBox: D06199
  NIKKAJI: J1.013.169C
